Dmbx1-Otx2 complex
Mus musculus, CORUM

Functions: negative regulation of transcription, DNA-templated; brain development
Purification: electrophoretic mobility shift assay
Reference: PMID 15890343

Subunits (2):
- Dmbx1 (diencephalon/mesencephalon homeobox 1): Diencephalon/mesencephalon homeobox protein 1
- Otx2 (orthodenticle homeobox 2): Homeobox protein OTX2
